MNXR168772: reaction in the MetaNetX namespace

Reaction: 3 malonyl-CoA (MNXM1106093) + 12-methyloctadecanoyl-CoA (MNXM145720) + 3 H(+) (MNXM1) = 3 CO2 (MNXM13) + 4-hydroxy-6-(13-methyl-2-oxononadecyl)pyran-2-one (MNXM146952) + 4 CoA (MNXM727276)
Mass and charge balanced.

The same reaction in each source database:
- Rhea 45940: 12-methyloctadecanoyl-CoA + 3 malonyl-CoA + 3 H(+) = 4-hydroxy-6-(13-methyl-2-oxononadecyl)pyran-2-one + 3 CO2 + 4 CoA
